Regulog: BPSL1086 - Burkholderia
Species: Burkholderia
Database: RegPrecise 3
Biological process: Metabolite transport
Regulator family: GntR/MocR
Regulator type: Transcription factor
Genomes: Burkholderia mallei ATCC 23344 (4 genes); Burkholderia xenovorans LB400 (5 genes); Burkholderia vietnamiensis G4 (6 genes); Burkholderia pseudomallei K96243 (6 genes); Burkholderia cepacia AMMD (6 genes); Burkholderia phymatum STM815 (1 genes); Burkholderia sp. 383 (6 genes); Burkholderia glumae BGR1 (5 genes)
Most common sites: CAACTGTACCG-(13)-CGATTGTACCG-(0)-TTACTGTGCCG-(8)-GATTACAGTTG, CAACTGTACCG-(13)-CGATTGTACCG-(0)-TTACTGTGCCG-(8)-GATTACAGTTT, ATCCCGTACCG-(13)-AAACTGTATCG-(0)-GTACTGTACAG-(8)-CACTACACTCA, CAACTGTACCG-(13)-CGATTGTATCG-(0)-TTACTGTGCAG-(8)-CGCTACATTTG, CCCCCGTACCG-(13)-AAACCGTACAG-(0)-GTACTGTACCG-(8)-CGCTAGAATGC, CCTCCGTACCG-(13)-CAACTGTACCG-(0)-GTACTGTACAT-(8)-CGCTACACTGA

Regulated gene orthologs, most conserved first:
- PF01810 (Transporter, LysE family): 8 of 8 genomes (BMAA0052, Bxe_B0672, Bcep1808_3736, BPSS0050, Bamb_5024, Bphy_4474, Bcep18194_B3122, bglu_2g00680)
- BMA1950 (Riboflavin-specific deaminase): 7 of 8 genomes (BMA1950, Bxe_A3331, Bcep1808_2436, BPSL1085, Bamb_2385, Bcep18194_A5688, bglu_1g26840)
- aspB (Aspartate aminotransferase (AspB-4) (EC 2.6.1.1)): 7 of 8 genomes (BMA1952, Bxe_A3332, Bcep1808_2438, BPSL1083, Bamb_2387, Bcep18194_A5690, bglu_1g26860)
- PF00892 (Permease of the drug/metabolite transporter (DMT) superfamily): 6 of 8 genomes (BMA1951, Bcep1808_2437, BPSL1084, Bamb_2386, Bcep18194_A5689, bglu_1g26850)
- COG251 (TdcF) (Endoribonuclease, L-PSP family): 6 of 8 genomes (Bxe_A3333, Bcep1808_2439, BPSL1082, Bamb_2388, Bcep18194_A5691, bglu_1g26870)
- COG384 (PhzF) (Phenazine biosynthesis protein PhzF like): 5 of 8 genomes (Bxe_A3334, Bcep1808_2440, BPSL1081, Bamb_2389, Bcep18194_A5692)
